Increased blood CCK level
Key event 1722, AOP-Wiki

Level of organisation: Organ
Upstream events: Increased intestinal monitor peptide level
Downstream events: Increased exocrine secretion from pancreatic acinar cells
Taxa (evidence): Homo sapiens (high), Macaca fascicularis (high), Rattus norvegicus (high), Mus musculus (high)
Life stages: All life stages (high)
Sex: Mixed (high)

Part of:
- Trypsin inhibition leading to pancreatic acinar cell tumors (AOP 316, as key event)

How it works:
Pancreatic exocrine secretion is controlled by multiple mechanisms [Caron J et al, 2017; Wang BJ and Cui ZJ, 2007; Wang Y et al, 2011], many of which are mediated by CCK secreted by CCK-producing I cells lining the mucosa of the small intestine [Singer MV and Niebergall-Roth E, 2009; Rehfeld JF, 2017]. CCK is also synthesized in cerebral neurons and expressed in several endocrine and certain other cells, and they are involved in many functions other than pancreatic exocrine secretion, including gall bladder contraction, gut motility, and satiety [Rehfeld JF, 2017].
CCK is initially synthesized as a peptide prohormone comprising 150 amino acids, which is processed into active CCK by prohormone convertases specific to the cell type and species [Rehfeld JF et al, 2003; Wang BJ and Cui ZJ, 2007]. CCKs exist as several isoforms that differ due to post-translational modifications, although the C-terminal amino acid sequences are conserved among these isoforms [Rehfeld JF et al, 2001; Rehfeld JF, 2017].
CCK release is stimulated mainly by gastric contents containing fatty acids and amino acids transported into the small intestine. The factors in gastric chyme that stimulate CCK release differ among species, with fats, fatty acids, proteins, and amino acids being the key players in humans, fatty acids and amino acids in canines, and digested/undigested proteins in rats [Wang BJ and Cui ZJ, 2007; Caron J et al, 2017]. These factors stimulate intestinal mucosal I cells to release CCK into the blood either directly via specific receptors such as calcium-sensing receptors and the G protein-coupled receptor GPR93 or indirectly via luminal CCK-releasing factors (LCRFs) [Caron J et al, 2017]. LCRFs are released from intestinal mucosal cells in response to amino acids and fatty acids in humans [Liddle RA, 1997; Liddle RA, 2000] ; however, the peptides mediate negative feedback regulation of CCK release via CCK degradation by pancreatic proteases [Wang BJ and Cui ZJ, 2007].
In addition to the negative feedback regulation of CCK release in rodents, CCK release is stimulated by monitor peptide (MP), a pancreatic soluble trypsin inhibitor (PSTI) secreted into the upper intestine from pancreatic acinar cells [Wang BJ and Cui ZJ, 2007]. MP, which is trypsin-sensitive, stimulates intestinal I cells to release CCK via positive feedback regulation, in that the resulting increased CCK level stimulates the secretion of MP together with other pancreatic enzymes [Liddle RA, 1995; Wang BJ and Cui ZJ, 2007; Miyasaka K and Funakoshi A, 1998]
When trypsin is inhibited in rodents, trypsin-sensitive MP-induced CCK release is overstimulated due to positive feedback regulation of CCK release by trypsin.

How it is measured or detected:
Plasma was first extracted on octadecylsilyl silica columns, and the CCK concentration was measured in the resulting extracts, based on the ability of the extracts to stimulate amylase release from isolated rat pancreatic acini [Liddle RA et al, 1984].
The STC-1 cell line, which is derived from murine enteroendocrine tumor cells, secretes several enteroendocrine hormones including CCK, GLP-1, and GLP-2 in response to many different stimulants such as monosaccharides, aromatic amino acids, peptidomimetic compounds, and bitter tastants [Wang BJ and Cui ZJ, 2007].
CCK release from STC-1 cells or intestinal cell preparation were measured by sensitive and specific radioimmunoassay, which recognizes biologically active forms of CCK [Wang Y et al, 2002; Wang Y et al, 2011].
In order to assess the effects of protein hydrolysates on CCK release from enteroendocrine cells, each of protein hydrolysates and STC-1 cells were incubated and CCK release is measured by ELISA [Foltz M et al, 2008].

Taxonomic applicability:
There are species differences in the regulation of CCK release.
Fats, fatty acids, proteins, and amino acids stimulate CCK release in humans, and fatty acids and amino acids are the key factors regulating CCK release in dogs. These factors stimulate intestinal I cells to release CCK either directly via cell surface receptors such as Ca-sensing receptors and the G protein-coupled receptor GPR93 or indirectly via LCRFs [Caron J et al, 2017]. Amino acids directly stimulate LCRF release from small intestinal mucosal cells in humans [Wang BJ and Cui ZJ, 2007].
On the other hand, in rodents, trypsin-mediated negative and positive feedback regulation loops involved in CCK release have been identified; the former is mediated by LCRF secreted from intestinal mucosal cells and the latter via MP secreted from pancreatic acinar cells [Liddle RA, 1995; Wang BJ and Cui ZJ, 2007; Miyasaka K and Funakoshi A, 1998]. This mechanism of CCK release regulation is plausible in rodents, because of their diet of wild legumes and cereal grains, which contain trypsin inhibitors, and the short digestion time in the stomach.
Multiple isoforms of CCKs (e.g., CCK-83, -58, -39, -33, -22, -8, and others) have been identified, and their expression differs among species (humans express CCK-33, -22, and -58; dogs express CCK-58; cats express CCK-8, -33, and -58; pigs express CCK-22, -58, -3, and -8; rabbits express CCK-22 and -8; and rats express CCK-58). All CCK isoforms contain a highly conserved region of amino acids and serve as ligands for CCK1 receptors [Wang BJ and Cui ZJ, 2007; Rehfeld JF, 2017].

References:
1. Caron J, Domenger D, Dhulster P, Ravallec R, Cudennec B: Protein digestion-derived peptides and the peripheral regulation of food intake. Front Endocrinol (Lausanne) 8:85,2017
2. Foltz M, Ansems P, Schwarz J, Tasker MC, Lourbakos A, Gerhardt CC: Protein hydrolysates induce CCK release from enteroendocrine cells and act as partial agonists of the CCK1 receptor. J Agric Food Chem 56:837-843,2008
3. Goke B, Printz H, Koop I, Rausch U, Richter G, Arnold R, Adler G: Endogenous CCK release and pancreatic growth in rats after feeding a proteinase inhibitor (camostate). Pancreas 1:509-515,1986
4. Liddle RA, Goldfine ID, Williams JA: Bioassay of plasma cholecystokinin in rats: effects of food, trypsin inhibitor, and alcohol. Gastroenterology 87:542-549,1984
5. Liddle RA: Regulation of cholecystokinin secretion by intraluminal releasing factors. Am J Physiol 269:G319-27,1995
6. Liddle RA: Cholecystokinin cells. Annu Rev Physiol 59:221-242,1997
7. Liddle RA: Regulation of cholecystokinin secretion in humans. J Gastroenterol 35:181-187,2000
8. Miyasaka K, Funakoshi A: Luminal feedback regulation, monitor peptide, CCK-releasing peptide, and CCK receptors. Pancreas 16:277-283,1998
9. Rehfeld JF, Sun G, Christensen T, Hillingso JG: The predominant cholecystokinin in human plasma and intestine is cholecystokinin-33. J Clin Endocrinol Metab 86:251-258,2001
10. Rehfeld JF, Bungaard JR, Friis-Hansen L, Goetze JP: On the tissue-specific processing of procholecystokinin in the brain and gut--a short review. J Physiol Pharmacol 54 Suppl 4:73-79,2003
11. Rehfeld JF: Cholecystokinin-From Local Gut Hormone to Ubiquitous Messenger. Front Endocrinol (Lausanne) 8:47,2017
12. Singer MV, Niebergall-Roth E: Secretion from acinar cells of the exocrine pancreas: role of enteropancreatic reflexes and cholecystokinin. Cell Biol Int 33:1-9,2009
13. Wang BJ, Cui ZJ: How does cholecystokinin stimulate exocrine pancreatic secretion? From birds, rodents, to humans. Am J Physiol Regul Integr Comp Physiol 292:R666-78,2007
14. Wang Y, Prpic V, Green GM, Reeve JR Jr, Liddle RA: Luminal CCK-releasing factor stimulates CCK release from human intestinal endocrine and STC-1 cells. Am J Physiol Gastrointest Liver Physiol 282:G16-22,2002
15. Wang Y, Chandra R, Samsa LA, Gooch B, Fee BE, Cook JM, Vigna SR, Grant AO, Liddle RA: Amino acids stimulate cholecystokinin release through the Ca2+-sensing receptor. Am J Physiol Gastrointest Liver Physiol 300:G528-537,2011